Organism: Yersinia pseudotuberculosis serotype I (strain IP32953)

Member: Galactokinase, gene galK (YPTB1169), UniProt Q66D80, EC 2.7.1.6
  alpha-D-galactose + ATP = alpha-D-galactose 1-phosphate + ADP + H(+) [RHEA:13553]
  Location: Cytoplasm
  Function: Catalyzes the transfer of the gamma-phosphate of ATP to D-galactose to form alpha-D-galactose-1-phosphate (Gal-1-P).
  Evidence for the pathway: by sequence model

Pathway: galactose metabolism (carbohydrate metabolism) in Yersinia pseudotuberculosis serotype I (strain IP32953).
